Caption: The proposed strigolactone (SL) biosynthetic pathway in tomato (Solanum lycopersicum). Elucidated steps are indicated with solid and putative steps with broken arrows. The proposed structures of didehydro‐orobanchol (DDH) isomers are shown in Supporting Information Fig. .
Paper: The tomato cytochrome P450 CYP712G1 catalyses the double oxidation of orobanchol en route to the rhizosphere signalling strigolactone, solanacol. Yanting Wang, et al. New Phytol. 2022 Sep;235(5):1884-1899. PMC9542622, F1
Pathway figure: Tomato cytochrome P450 CYP712G1 catalyses the double oxidation of orobanchol en route to the rhizosphere signalling strigolactone, solanacol
